Narrative review of the role of the Notch signaling pathway in rheumatoid arthritis
A narrative review of the role of the Notch signaling pathway in rheumatoid arthritis. Yue Zhuang, et al. Ann Transl Med. 2022 Mar;10(6):371. PMC9011276, F2

The role of Notch signaling in T cell differentiation. DLL, Delta-like; IL, interleukin; IFN-γ, interferon γ; ROR-γt, retinoic acid-related orphan receptor γt.

Possible Homo sapiens genes, matched automatically to the figure's text: NOTCH4, NOTCH2, NOTCH1, NOTCH3, DLL1, DLL3, DLL4
